# Sox11 (SRY (sex determining region Y)-box 11)

Organism: Mus musculus
Source: TRRUST v2
Content: regulatory links found by sentence-based text mining and checked by hand

Activated targets (2):
- Gdf5 (growth differentiation factor 5): PMID 23356643
- Tank (TRAF family member-associated Nf-kappa B activator): PMID 23201825

Targets, direction not stated (1):
- Wnt4 (WNT family member 4): PMID 22465478
